The Putative Transporter Auxiliary Factor AuxA (AuxA) Family (TC 9.B.414)

Transporter Classification Database family. Class 9: Incompletely Characterized Transport Systems; subclass 9.B: Putative transport proteins. 4 transport systems.

9.B.414.1.1  Putative transporter/auxiliary subunit, AuxA or FmnA, that influences beta-lactam sensitivity; of 431 aas and 10 (or 11) TMSs in a 1 + 5 + 4 TMS arrangement (Mikkelsen et al. 2021). This protein and its homologs may function as a subunit of an ABC transport system (see TC# 3.A.1 and 9.B.414.1.1.
  Example: AuxA of Staphylococcus aureus
  Protein: ABD22234.1 - putative membrane protein - Staphylococcus aureus subsp. aureus USA300_FPR3757 - 10 TMS

9.B.414.1.2  Uncharacterized protein of 415 aas and 10 or 11 TMSs.
  Example: UP of Nosocomiicoccus sp.
  Protein: WP_070622262.1 - hypothetical protein - Nosocomiicoccus sp. HMSC067E10 - 11 TMS

9.B.414.1.3  Uncharacterized protein, an AuxA homolog, that may be an auxiliary subunit of a transporter that confirs resistance to beta-lactams in S. aureus (Mikkelsen et al. 2021).
  Example: AuxB of Salinicoccus qingdaonensis
  Protein: WP_092983566 - WP_092983566.1 hypothetical protein - Salinicoccus qingdaonensis - 10 TMS

9.B.414.1.4  Uncharacterized protein of 430 aas and 11 TMSs in a 7 + 4 TMS arrangement (1 +2 + 2 + 2 + (HYDROPHILIC GAP) + 1 + 1 + 2 TMS arrangement. 77% identical to TC# 9.B.414.1.1; it may function with 9.B.415.2.1.
  Example: UP of Staphylococcus haemolyticus
  Protein: WP_053032626.1 - hypothetical protein - Staphylococcus haemolyticus - 11 TMS